Glycolysis in Aromatoleum aromaticum (strain DSM 19018 / LMG 30748 / EbN1) (Azoarcus sp. (strain EbN1))

Class: Carbohydrate degradation

Sub-pathway: D-glyceraldehyde 3-phosphate and glycerone phosphate from D-glucose
Step 2 of 4: Glucose-6-phosphate isomerase, gene pgi (AZOSEA29550), UniProt Q5P0T4, EC 5.3.1.9
  alpha-D-glucose 6-phosphate = beta-D-fructose 6-phosphate [RHEA:11816]
  Location: Cytoplasm
  Evidence for the pathway: by sequence model

Sub-pathway: pyruvate from D-glyceraldehyde 3-phosphate
Step 2 of 5: Phosphoglycerate kinase, gene pgk (AZOSEA05810), UniProt Q5P7K8, EC 2.7.2.3
  (2R)-3-phosphoglycerate + ATP = (2R)-3-phospho-glyceroyl phosphate + ADP [RHEA:14801]
  Location: Cytoplasm
  Evidence for the pathway: by sequence model
Step 3 of 5: 2,3-bisphosphoglycerate-dependent phosphoglycerate mutase, gene gpmA (AZOSEA05550), UniProt Q5P7N4, EC 5.4.2.11
  (2R)-2-phosphoglycerate = (2R)-3-phosphoglycerate [RHEA:15901]
  Evidence for the pathway: by sequence model
Step 4 of 5: Enolase, gene eno (AZOSEA35200), UniProt Q5NZ69, EC 4.2.1.11
  (2R)-2-phosphoglycerate = phosphoenolpyruvate + H2O [RHEA:10164]
  Cofactors: Mg(2+)
  Location: Cytoplasm. Secreted. Cell surface
  Evidence for the pathway: by sequence model
